MNXR171200: reaction in the MetaNetX namespace

Reaction: 2 Fe(II)-[cytochrome b5] + 24-methylenecycloartanol + O2 = 2 Fe(III)-[cytochrome b5] + 4alpha-hydroxymethyl,4beta,14alpha-dimethyl-9beta,19-cyclo-5alpha-ergost-24(24(1))-en-3beta-ol + H2O
Not balanced or not checked.
Compounds:
- Fe(II)-[cytochrome b5] (MNXM1090125; rheaG:10438)
- 24-methylenecycloartanol (MNXM1108276; chebi:1307), C31H52O, charge 0, SMILES C=C(CC[C@@H](C)[C@H]1CC[C@@]2(C)[C@@H]3CC[C@H]4C(C)(C)[C@@H](O)CC[C@@]45C[C@@]35CC[C@]12C)C(C)C
- O2 (MNXM735438; chebi:15379), O2, charge 0, SMILES O=O
- Fe(III)-[cytochrome b5] (MNXM1090126; rheaG:10439)
- 4alpha-hydroxymethyl,4beta,14alpha-dimethyl-9beta,19-cyclo-5alpha-ergost-24(24(1))-en-3beta-ol (MNXM726088; chebi:142917), C31H52O2, charge 0, SMILES C=C(CC[C@@H](C)[C@H]1CC[C@@]2(C)[C@@H]3CC[C@H]4[C@](C)(CO)[C@@H](O)CC[C@@]45C[C@@]35CC[C@]12C)C(C)C
- H2O (WATER; mnx:WATER), H2O, charge 0, SMILES [H]O[H]

The same reaction in each source database:
- Rhea 58836: 24-methylenecycloartanol + 2 Fe(II)-[cytochrome b5] + O2 + 2 H(+) = 4alpha-hydroxymethyl,4beta,14alpha-dimethyl-9beta,19-cyclo-5alpha-ergost-24(24(1))-en-3beta-ol + 2 Fe(III)-[cytochrome b5] + H2O
